Protein: GSTP1 (glutathione S-transferase pi 1)
Species: Homo sapiens
Database: PhosphoSitePlus regulatory sites
Protein type: EC 2.5.1.18; Other Amino Acids Metabolism - glutathione; Transferase; Xenobiotic Metabolism - drug metabolism - cytochrome P450; Xenobiotic Metabolism - metabolism by cytochrome P450
UniProt: P09211

Modified sites with a known effect (5):
- Y4 phosphorylation: ____MPPyTVVYFPV | domain GST_N | function: protein conformation; enzymatic activity, induced | PMID 19254954
- Y8 phosphorylation: MPPYTVVyFPVRGRC | domain GST_N | function: protein conformation; enzymatic activity, induced | PMID 19254954
- S43 phosphorylation: VETWQEGsLKASCLY | domain GST_N | function: activity, induced | PMID 15604283
- S185 phosphorylation: SAYVGRLsARPKLKA | domain GST_C_3 | function: activity, induced; molecular association, regulation; intracellular localization | protein binding: HMGB1 (induced) | note: nuclear translocation | PMID 15604283; 29520271
- Y199 phosphorylation: AFLASPEyVNLPING | function: protein conformation; enzymatic activity, induced | process: apoptosis, inhibited | protein binding: JNK1 (induced) | PMID 19254954; 26429914
